Members of one enzyme class:

- oxaloacetase. oxaloacetate + H2O = oxalate + acetate + H(+)
- fumarylacetoacetase. 4-fumarylacetoacetate + H2O = acetoacetate + fumarate + H(+)
- kynureninase. L-kynurenine + H2O = anthranilate + L-alanine + H(+)
- phloretin hydrolase. phloretin + H2O = phloretate + 1,3,5-trihydroxybenzene + H(+)
- acylpyruvate hydrolase. a 3-acylpyruvate + H2O = a carboxylate + pyruvate + H(+)
- acetylpyruvate hydrolase. acetylpyruvate + H2O = acetate + pyruvate + H(+)
- beta-diketone hydrolase. nonane-4,6-dione + H2O = pentan-2-one + butanoate + H(+)
- 2,6-dioxo-6-phenylhexa-3-enoate hydrolase. 2,6-dioxo-6-phenylhexa-3-enoate + H2O = 2-oxopent-4-enoate + benzoate + H(+)
- 2-hydroxymuconate-6-semialdehyde hydrolase. (2Z,4E)-2-hydroxy-6-oxohexa-2,4-dienoate + H2O = 2-oxopent-4-enoate + formate + H(+)
- cyclohexane-1,3-dione hydrolase. cyclohexane-1,3-dione + H2O = 5-oxohexanoate + H(+)
- cyclohexane-1,2-dione hydrolase. cyclohexan-1,2-dione + H2O = 6-oxohexanoate + H(+)
- cobalt-precorrin 5A hydrolase. Co-precorrin-5A + H2O = Co-precorrin-5B + acetaldehyde + H(+)
- 2-hydroxy-6-oxo-6-(2-aminophenyl)hexa-2,4-dienoate hydrolase. (2E,4E)-6-(2-aminophenyl)-2-hydroxy-6-oxohexa-2,4-dienoate + H2O = (2E)-2-hydroxypenta-2,4-dienoate + anthranilate + H(+)
- 2-hydroxy-6-oxonona-2,4-dienedioate hydrolase. (1) (2Z,4E)-2-hydroxy-6-oxonona-2,4-dienedioate + H2O = (2Z)-2-hydroxypenta-2,4-dienoate + succinate + H(+). (2) (2Z,4E,7E)-2-hydroxy-6-oxonona-2,4,7-trienedioate + H2O = (2Z)-2-hydroxypenta-2,4-dienoate + fumarate + H(+)
- Transferred entry: 4.2.1.138 ((+)-caryolan-1-ol synthase)
- Transferred entry: 3.3.2.12 (oxepin-CoA hydrolase)
- 4,5-9,10-diseco-3-hydroxy-5,9,17-trioxoandrosta-1(10),2-diene-4-oate hydrolase. (1E,2Z)-3-hydroxy-5,9,17-trioxo-4,5:9,10-disecoandrosta-1(10),2-dien-4-oate + H2O = 3-[(3aS,4S,7aS)-7a-methyl-1,5-dioxo-octahydro-1H-inden-4-yl]propanoate + (2Z,4Z)-2-hydroxyhexa-2,4-dienoate + H(+)
- 6-oxocamphor hydrolase. bornane-2,6-dione + H2O = [(1S)-4-hydroxy-2,2,3-trimethylcyclopent-3-enyl]acetate + H(+)
- 2,6-dihydroxypseudooxynicotine hydrolase. 2,6-dihydroxypseudooxynicotine + H2O = 2,6-dihydroxypyridine + 4-(methylamino)butanoate + H(+)
- 3-fumarylpyruvate hydrolase. 3-fumarylpyruvate + H2O = fumarate + pyruvate + H(+)
- 6-oxocyclohex-1-ene-1-carbonyl-CoA hydratase. 6-oxocyclohex-1-ene-1-carbonyl-CoA + 2 H2O = 3-hydroxy-6-carboxyhexanoyl-CoA + H(+)
- 3D-(3,5/4)-trihydroxycyclohexane-1,2-dione acylhydrolase (decyclizing). 3D-3,5/4-trihydroxycyclohexane-1,2-dione + H2O = 5-deoxy-D-glucuronate + H(+)
- maleylpyruvate hydrolase. 3-maleylpyruvate + H2O = maleate + pyruvate + H(+)
- 2,4-diacetylphloroglucinol hydrolase. 2,4-diacetylphloroglucinol + H2O = 2-acetylphloroglucinol + acetate
- 2-hydroxy-6-oxohepta-2,4-dienoate hydrolase. (2Z,4E)-2-hydroxy-6-oxohepta-2,4-dienoate + H2O = (2Z)-2-hydroxypenta-2,4-dienoate + acetate + H(+)
- 2,4-didehydro-3-deoxy-L-rhamnonate hydrolase. 2,4-didehydro-3-deoxy-L-rhamnonate + H2O = (S)-lactate + pyruvate + H(+)
- Transferred entry: 3.1.7.13 (neryl diphosphate diphosphatase)
- 3-oxoisoapionate-4-phosphate transcarboxylase/hydrolase. 3-oxoisoapionate 4-phosphate + H2O = (2R)-3-phosphoglycerate + glycolate + H(+)
- Transferred entry: 3.7.1.14 (2-hydroxy-6-oxonona-2,4-dienedioate hydrolase)
- Transferred entry: 3.7.1.22 (3D-(3,5/4)-trihydroxycyclohexane-1,2-dione acylhydrolase (decyclizing))

These make up enzyme class EC 3.7.1.-: Hydrolases > Acting on carbon-carbon bonds > In ketonic substances.
